Metabolism of xenobiotics by cytochrome P450 (KEGG pathway; reactions matched in BKMS-react)

- 3(or 17)alpha-hydroxysteroid dehydrogenase (EC 1.1.1.209) [Homo sapiens AKR1C1, AKR1C2, AKR1C4, DHRS9, HSD17B6, RDH16, RDH5; Mus musculus Akr1c21, Dhrs9, Hsd17b6, Rdh16, Rdh5]; 3alpha-hydroxysteroid 3-dehydrogenase (Si-specific) (EC 1.1.1.50); trans-1,2-dihydrobenzene-1,2-diol dehydrogenase (EC 1.3.1.20) [Homo sapiens AKR1C1, AKR1C2, DHDH; Mus musculus Dhdh]: naphthalene dihydrodiol + NADP+ = naphthacatechol + NADPH
   note: natural substrates
   ids: KEGG R07015; SABIO-RK 7520; BRENDA BS187696
- microsomal epoxide hydrolase (EC 3.3.2.9) [Homo sapiens EPHX1; Mus musculus Ephx1]: benzo[a]pyrene-7,8-epoxide + H2O = benzo[a]pyrene-7,8-dihydrodiol
   note: natural substrates
   ids: KEGG R07082; BRENDA BS404478
-  (EC 1.14.14); unspecific monooxygenase (EC 1.14.14.1) [Homo sapiens CYP1A1, CYP1A2, CYP1B1, CYP26C1, CYP2A7, CYP2A13, CYP2C8, CYP2C9, CYP2C18, CYP2C19, CYP2D7, CYP2E1; Mus musculus Cyp1a1, Cyp1a2, Cyp1b1, Cyp2c37, Cyp2c38, Cyp2c39, Cyp2c54, Cyp2c55, Cyp26c1, Cyp2a4, Cyp2a5, Cyp2a12; Arabidopsis thaliana CYP86A2, CYP86A4, CYP86A7, CYP86A8; Bacillus subtilis subsp. subtilis str. 168 cypB, cypD]: Benzo[a]pyrene-7,8-dihydrodiol + NADPH + Oxygen + H+ <=> Benzo[a]pyrene-7,8-dihydrodiol-9,10-oxide + NADP+ + H2O
   note: CYP1A1, CYP1B1, CYP2C9, CYP3A4; natural substrates
   ids: KEGG R07085; SABIO-RK 7588
-  (EC 1.14.14); unspecific monooxygenase (EC 1.14.14.1) [Homo sapiens CYP1A1, CYP1A2, CYP1B1, CYP26C1, CYP2A7, CYP2A13, CYP2C8, CYP2C9, CYP2C18, CYP2C19, CYP2D7, CYP2E1; Mus musculus Cyp1a1, Cyp1a2, Cyp1b1, Cyp2c37, Cyp2c38, Cyp2c39, Cyp2c54, Cyp2c55, Cyp26c1, Cyp2a4, Cyp2a5, Cyp2a12; Arabidopsis thaliana CYP86A2, CYP86A4, CYP86A7, CYP86A8; Bacillus subtilis subsp. subtilis str. 168 cypB, cypD]: Naphthalene + NADPH + Oxygen + H+ <=> (1R,2S)-Naphthalene 1,2-oxide + NADP+ + H2O
   note: CYP1A1/2, CYP2B, CYP2E1, CYP2F, CYP2S1, CYP3A4, CYP2A6; natural substrates
   ids: KEGG R07000
-  (EC 1.14.14); unspecific monooxygenase (EC 1.14.14.1) [Homo sapiens CYP1A1, CYP1A2, CYP1B1, CYP26C1, CYP2A7, CYP2A13, CYP2C8, CYP2C9, CYP2C18, CYP2C19, CYP2D7, CYP2E1; Mus musculus Cyp1a1, Cyp1a2, Cyp1b1, Cyp2c37, Cyp2c38, Cyp2c39, Cyp2c54, Cyp2c55, Cyp26c1, Cyp2a4, Cyp2a5, Cyp2a12; Arabidopsis thaliana CYP86A2, CYP86A4, CYP86A7, CYP86A8; Bacillus subtilis subsp. subtilis str. 168 cypB, cypD]: Naphthalene + NADPH + Oxygen + H+ <=> (1S,2R)-Naphthalene 1,2-oxide + NADP+ + H2O
   note: CYP1A1/2, CYP2B, CYP2E1, CYP2F, CYP2S1, CYP3A4, CYP2A6; natural substrates
   ids: KEGG R07001
- no enzyme assigned: 1,2-Dihydronaphthalene-1,2-diol + NADPH + Oxygen + H+ <=> 1,2-Dihydroxy-3,4-epoxy-1,2,3,4-tetrahydronaphthalene + NADP+ + H2O
   note: cytochrome P450; natural substrates
   ids: KEGG R07016
- no enzyme assigned: 2-Naphthol + NADPH + Oxygen + H+ <=> Naphthalene-1,2-diol + NADP+ + H2O
   note: cytochrome P450; natural substrates
   ids: KEGG R07020
-  (EC 1.14.14); unspecific monooxygenase (EC 1.14.14.1) [Homo sapiens CYP1A1, CYP1A2, CYP1B1, CYP26C1, CYP2A7, CYP2A13, CYP2C8, CYP2C9, CYP2C18, CYP2C19, CYP2D7, CYP2E1; Mus musculus Cyp1a1, Cyp1a2, Cyp1b1, Cyp2c37, Cyp2c38, Cyp2c39, Cyp2c54, Cyp2c55, Cyp26c1, Cyp2a4, Cyp2a5, Cyp2a12; Arabidopsis thaliana CYP86A2, CYP86A4, CYP86A7, CYP86A8; Bacillus subtilis subsp. subtilis str. 168 cypB, cypD]: 1-Nitronaphthalene + NADPH + Oxygen + H+ <=> 1-Nitronaphthalene-7,8-oxide + NADP+ + H2O
   note: CYP1A1/2, CYP2E1; natural substrates
   ids: KEGG R07021
-  (EC 1.14.14); unspecific monooxygenase (EC 1.14.14.1) [Homo sapiens CYP1A1, CYP1A2, CYP1B1, CYP26C1, CYP2A7, CYP2A13, CYP2C8, CYP2C9, CYP2C18, CYP2C19, CYP2D7, CYP2E1; Mus musculus Cyp1a1, Cyp1a2, Cyp1b1, Cyp2c37, Cyp2c38, Cyp2c39, Cyp2c54, Cyp2c55, Cyp26c1, Cyp2a4, Cyp2a5, Cyp2a12; Arabidopsis thaliana CYP86A2, CYP86A4, CYP86A7, CYP86A8; Bacillus subtilis subsp. subtilis str. 168 cypB, cypD]: 1-Nitronaphthalene + NADPH + Oxygen + H+ <=> 1-Nitronaphthalene-5,6-oxide + NADP+ + H2O
   note: CYP1A1/2, CYP2E1; natural substrates
   ids: KEGG R07022
-  (EC 1.14.14): Bromobenzene + NADPH + Oxygen + H+ <=> Bromobenzene-3,4-oxide + NADP+ + H2O
   note: CYP2B1/2, CYP2E1; natural substrates
   ids: KEGG R07066
-  (EC 1.14.14): Bromobenzene + NADPH + Oxygen + H+ <=> Bromobenzene-2,3-oxide + NADP+ + H2O
   note: CYP2B1/2, CYP2E1; natural substrates
   ids: KEGG R07068
-  (EC 1.14.14): 4-Bromophenol + NADPH + Oxygen + H+ <=> 4-Bromophenol-2,3-epoxide + NADP+ + H2O
   note: CYP2E1; natural substrates
   ids: KEGG R07075
-  (EC 1.14.14); unspecific monooxygenase (EC 1.14.14.1) [Homo sapiens CYP1A1, CYP1A2, CYP1B1, CYP26C1, CYP2A7, CYP2A13, CYP2C8, CYP2C9, CYP2C18, CYP2C19, CYP2D7, CYP2E1; Mus musculus Cyp1a1, Cyp1a2, Cyp1b1, Cyp2c37, Cyp2c38, Cyp2c39, Cyp2c54, Cyp2c55, Cyp26c1, Cyp2a4, Cyp2a5, Cyp2a12; Arabidopsis thaliana CYP86A2, CYP86A4, CYP86A7, CYP86A8; Bacillus subtilis subsp. subtilis str. 168 cypB, cypD]: Benzo[a]pyrene + NADPH + Oxygen + H+ <=> Benzo[a]pyrene-9,10-oxide + NADP+ + H2O
   note: CYP1A1, CYP1B1, CYP2C9, CYP3A4; natural substrates
   ids: KEGG R07079
-  (EC 1.14.14); unspecific monooxygenase (EC 1.14.14.1) [Homo sapiens CYP1A1, CYP1A2, CYP1B1, CYP26C1, CYP2A7, CYP2A13, CYP2C8, CYP2C9, CYP2C18, CYP2C19, CYP2D7, CYP2E1; Mus musculus Cyp1a1, Cyp1a2, Cyp1b1, Cyp2c37, Cyp2c38, Cyp2c39, Cyp2c54, Cyp2c55, Cyp26c1, Cyp2a4, Cyp2a5, Cyp2a12; Arabidopsis thaliana CYP86A2, CYP86A4, CYP86A7, CYP86A8; Bacillus subtilis subsp. subtilis str. 168 cypB, cypD]: Benzo[a]pyrene + NADPH + Oxygen + H+ <=> Benzo[a]pyrene-7,8-oxide + NADP+ + H2O
   note: CYP1A1, CYP1B1, CYP2C9, CYP3A4; natural substrates
   ids: KEGG R07080
-  (EC 1.14.14); unspecific monooxygenase (EC 1.14.14.1) [Homo sapiens CYP1A1, CYP1A2, CYP1B1, CYP26C1, CYP2A7, CYP2A13, CYP2C8, CYP2C9, CYP2C18, CYP2C19, CYP2D7, CYP2E1; Mus musculus Cyp1a1, Cyp1a2, Cyp1b1, Cyp2c37, Cyp2c38, Cyp2c39, Cyp2c54, Cyp2c55, Cyp26c1, Cyp2a4, Cyp2a5, Cyp2a12; Arabidopsis thaliana CYP86A2, CYP86A4, CYP86A7, CYP86A8; Bacillus subtilis subsp. subtilis str. 168 cypB, cypD]: Benzo[a]pyrene + NADPH + Oxygen + H+ <=> Benzo[a]pyrene-4,5-oxide + NADP+ + H2O
   note: CYP1A1, CYP1B1, CYP2C9, CYP3A4; natural substrates
   ids: KEGG R07081
-  (EC 1.14.14); unspecific monooxygenase (EC 1.14.14.1) [Homo sapiens CYP1A1, CYP1A2, CYP1B1, CYP26C1, CYP2A7, CYP2A13, CYP2C8, CYP2C9, CYP2C18, CYP2C19, CYP2D7, CYP2E1; Mus musculus Cyp1a1, Cyp1a2, Cyp1b1, Cyp2c37, Cyp2c38, Cyp2c39, Cyp2c54, Cyp2c55, Cyp26c1, Cyp2a4, Cyp2a5, Cyp2a12; Arabidopsis thaliana CYP86A2, CYP86A4, CYP86A7, CYP86A8; Bacillus subtilis subsp. subtilis str. 168 cypB, cypD]: 9-Hydroxybenzo[a]pyrene + NADPH + Oxygen + H+ <=> 9-Hydroxybenzo[a]pyrene-4,5-oxide + NADP+ + H2O
   note: CYP1A1, CYP1B1, CYP2C9, CYP3A4; natural substrates
   ids: KEGG R07087
-  (EC 1.14.14): 1,1-Dichloroethylene + NADPH + Oxygen + H+ <=> 2,2-Dichloroacetaldehyde + NADP+ + H2O
   note: CYP2E1, CYP2F2/3/4; natural substrates
   ids: KEGG R07088
-  (EC 1.14.14): 1,1-Dichloroethylene + NADPH + Oxygen + H+ <=> 1,1-Dichloroethylene epoxide + NADP+ + H2O
   note: CYP2E1, CYP2F2/3/4; natural substrates
   ids: KEGG R07089
-  (EC 1.14.14): 1,1-Dichloroethylene + NADPH + Oxygen + H+ <=> Chloroacetyl chloride + NADP+ + H2O
   note: CYP2E1, CYP2F2/3/4; natural substrates
   ids: KEGG R07090
- methane monooxygenase (soluble) (EC 1.14.13.25);  (EC 1.14.14); unspecific monooxygenase (EC 1.14.14.1) [Homo sapiens CYP1A1, CYP1A2, CYP1B1, CYP26C1, CYP2A7, CYP2A13, CYP2C8, CYP2C9, CYP2C18, CYP2C19, CYP2D7, CYP2E1; Mus musculus Cyp1a1, Cyp1a2, Cyp1b1, Cyp2c37, Cyp2c38, Cyp2c39, Cyp2c54, Cyp2c55, Cyp26c1, Cyp2a4, Cyp2a5, Cyp2a12; Arabidopsis thaliana CYP86A2, CYP86A4, CYP86A7, CYP86A8; Bacillus subtilis subsp. subtilis str. 168 cypB, cypD]: Trichloroethene + NADPH + Oxygen + H+ <=> TCE epoxide + NADP+ + H2O
   note: CYP2E1, CYP2F2/4, CYP2B1 (ec 1.14.14.1), CYP1A1/2   Soluble methane monooxygenase (ec 1.14.13.25)   NADH (ec 1.14.13.25, see R09141); natural substrates
   ids: KEGG R07098
-  (EC 1.14.14); unspecific monooxygenase (EC 1.14.14.1) [Homo sapiens CYP1A1, CYP1A2, CYP1B1, CYP26C1, CYP2A7, CYP2A13, CYP2C8, CYP2C9, CYP2C18, CYP2C19, CYP2D7, CYP2E1; Mus musculus Cyp1a1, Cyp1a2, Cyp1b1, Cyp2c37, Cyp2c38, Cyp2c39, Cyp2c54, Cyp2c55, Cyp26c1, Cyp2a4, Cyp2a5, Cyp2a12; Arabidopsis thaliana CYP86A2, CYP86A4, CYP86A7, CYP86A8; Bacillus subtilis subsp. subtilis str. 168 cypB, cypD]: Trichloroethene + NADPH + Oxygen + H+ <=> Chloral + NADP+ + H2O
   note: CYP2E1, CYP2F2/4, CYP2B1, CYP1A1/2; natural substrates
   ids: KEGG R07099
-  (EC 1.14.14): Trichloroethanol + 2 NADPH + 2 Oxygen + 2 H+ <=> Trichloroacetate + 2 NADP+ + 3 H2O
   note: CYP2E1; natural substrates
   ids: KEGG R07107
-  (EC 1.14.14): 1,2-Dibromoethane + NADPH + Oxygen + H+ <=> 2-Bromoacetaldehyde + NADP+ + H2O + Hydrobromic acid
   note: CYP2E1   2 steps reaction; natural substrates
   ids: KEGG R07112
- no enzyme assigned: 1-Nitronaphthalene <=> 1-Nitrosonaphthalene
   note: unclear reaction; natural substrates
   ids: KEGG R07028
- glutathione transferase (EC 2.5.1.18) [Homo sapiens GSTT2, GSTA1, GSTA2, GSTA3, GSTA4, GSTA5, GSTK1, GSTM1, GSTM2, GSTM3, GSTM4, GSTM5; Mus musculus Gsta1, Gsta2, Gsta3, Gsta4, Gstk1, Gstm1, Gstm2, Gstm3, Gstm4, Gstm5, Gstm6, Gstm7; Saccharomyces cerevisiae S288C GRX1, GRX2, GTT1, GTT2, GTO1, ECM4, GTO3; Escherichia coli K-12 gstA, gstB, yfcF; Arabidopsis thaliana DHAR1, DHAR2, DHAR3, DHAR4, P42769, GSTF2, GSTF3, GSTF4, GSTF5, GSTF6, GSTF7, GSTF8]: Trichloroethene + Glutathione <=> S-(1,2-Dichlorovinyl)glutathione + Hydrochloric acid
   note: natural substrates
   ids: KEGG R07100
- glucuronosyltransferase (EC 2.4.1.17) [Homo sapiens UGT1A10, UGT1A1, UGT1A3, UGT1A4, UGT1A5, UGT1A6, UGT1A7, UGT1A8, UGT1A9, UGT2A1, UGT2A2, UGT2A3; Mus musculus Ugt1a1, Ugt1a2, Ugt1a6, Ugt1a7, Ugt1a9, Ugt2a1, Ugt2a2, Ugt2a3, Ugt2b17; Arabidopsis thaliana IPUT1]: Trichloroethanol + UDP-glucuronate <=> Trichloroethanol glucuronide + UDP
   note: natural substrates
   ids: KEGG R07106
- glutathione transferase (EC 2.5.1.18) [Homo sapiens GSTT2, GSTA1, GSTA2, GSTA3, GSTA4, GSTA5, GSTK1, GSTM1, GSTM2, GSTM3, GSTM4, GSTM5; Mus musculus Gsta1, Gsta2, Gsta3, Gsta4, Gstk1, Gstm1, Gstm2, Gstm3, Gstm4, Gstm5, Gstm6, Gstm7; Saccharomyces cerevisiae S288C GRX1, GRX2, GTT1, GTT2, GTO1, ECM4, GTO3; Escherichia coli K-12 gstA, gstB, yfcF; Arabidopsis thaliana DHAR1, DHAR2, DHAR3, DHAR4, P42769, GSTF2, GSTF3, GSTF4, GSTF5, GSTF6, GSTF7, GSTF8]: 1,2-Dibromoethane + Glutathione + H+ <=> Glutathione episulfonium ion + 2 Hydrobromic acid
   note: natural substrates
   ids: KEGG R07113
- glutathione transferase (EC 2.5.1.18) [Homo sapiens GSTT2, GSTA1, GSTA2, GSTA3, GSTA4, GSTA5, GSTK1, GSTM1, GSTM2, GSTM3, GSTM4, GSTM5; Mus musculus Gsta1, Gsta2, Gsta3, Gsta4, Gstk1, Gstm1, Gstm2, Gstm3, Gstm4, Gstm5, Gstm6, Gstm7; Saccharomyces cerevisiae S288C GRX1, GRX2, GTT1, GTT2, GTO1, ECM4, GTO3; Escherichia coli K-12 gstA, gstB, yfcF; Arabidopsis thaliana DHAR1, DHAR2, DHAR3, DHAR4, P42769, GSTF2, GSTF3, GSTF4, GSTF5, GSTF6, GSTF7, GSTF8]: Benzo[a]pyrene-7,8-dihydrodiol + Glutathione <=> 7,8-Dihydro-7-hydroxy-8-S-glutathionyl-benzo[a]pyrene + H2O
   note: glutathione S-transferase; natural substrates
   ids: KEGG R07084
- glutathione transferase (EC 2.5.1.18) [Homo sapiens GSTT2, GSTA1, GSTA2, GSTA3, GSTA4, GSTA5, GSTK1, GSTM1, GSTM2, GSTM3, GSTM4, GSTM5; Mus musculus Gsta1, Gsta2, Gsta3, Gsta4, Gstk1, Gstm1, Gstm2, Gstm3, Gstm4, Gstm5, Gstm6, Gstm7; Saccharomyces cerevisiae S288C GRX1, GRX2, GTT1, GTT2, GTO1, ECM4, GTO3; Escherichia coli K-12 gstA, gstB, yfcF; Arabidopsis thaliana DHAR1, DHAR2, DHAR3, DHAR4, P42769, GSTF2, GSTF3, GSTF4, GSTF5, GSTF6, GSTF7, GSTF8]: (1R,2S)-Naphthalene 1,2-oxide + Glutathione <=> (1R)-Hydroxy-(2R)-glutathionyl-1,2-dihydronaphthalene
   note: glutathione S-transferase; natural substrates
   ids: KEGG R07002
-  (EC SPONTANEOUS): (1R,2S)-Naphthalene 1,2-oxide <=> 1-Naphthol
   note: spontaneous; natural substrates
   ids: KEGG R07009
-  (EC SPONTANEOUS): (1R,2S)-Naphthalene 1,2-oxide <=> 2-Naphthol
   note: spontaneous; natural substrates
   ids: KEGG R07011
- microsomal epoxide hydrolase (EC 3.3.2.9) [Homo sapiens EPHX1; Mus musculus Ephx1]: (1R,2S)-Naphthalene 1,2-oxide + H2O <=> 1,2-Dihydronaphthalene-1,2-diol
   note: natural substrates
   ids: KEGG R07013
- glutathione transferase (EC 2.5.1.18) [Homo sapiens GSTT2, GSTA1, GSTA2, GSTA3, GSTA4, GSTA5, GSTK1, GSTM1, GSTM2, GSTM3, GSTM4, GSTM5; Mus musculus Gsta1, Gsta2, Gsta3, Gsta4, Gstk1, Gstm1, Gstm2, Gstm3, Gstm4, Gstm5, Gstm6, Gstm7; Saccharomyces cerevisiae S288C GRX1, GRX2, GTT1, GTT2, GTO1, ECM4, GTO3; Escherichia coli K-12 gstA, gstB, yfcF; Arabidopsis thaliana DHAR1, DHAR2, DHAR3, DHAR4, P42769, GSTF2, GSTF3, GSTF4, GSTF5, GSTF6, GSTF7, GSTF8]: (1S,2R)-Naphthalene 1,2-oxide + Glutathione <=> (1R)-Glutathionyl-(2R)-hydroxy-1,2-dihydronaphthalene
   note: glutathione S-transferase; natural substrates
   ids: KEGG R07003
- glutathione transferase (EC 2.5.1.18) [Homo sapiens GSTT2, GSTA1, GSTA2, GSTA3, GSTA4, GSTA5, GSTK1, GSTM1, GSTM2, GSTM3, GSTM4, GSTM5; Mus musculus Gsta1, Gsta2, Gsta3, Gsta4, Gstk1, Gstm1, Gstm2, Gstm3, Gstm4, Gstm5, Gstm6, Gstm7; Saccharomyces cerevisiae S288C GRX1, GRX2, GTT1, GTT2, GTO1, ECM4, GTO3; Escherichia coli K-12 gstA, gstB, yfcF; Arabidopsis thaliana DHAR1, DHAR2, DHAR3, DHAR4, P42769, GSTF2, GSTF3, GSTF4, GSTF5, GSTF6, GSTF7, GSTF8]: (1S,2R)-Naphthalene 1,2-oxide + Glutathione <=> (1S)-Hydroxy-(2S)-glutathionyl-1,2-dihydronaphthalene
   note: glutathione S-transferase; natural substrates
   ids: KEGG R07004
-  (EC SPONTANEOUS): (1S,2R)-Naphthalene 1,2-oxide <=> 1-Naphthol
   note: spontaneous; natural substrates
   ids: KEGG R07010
-  (EC SPONTANEOUS): (1S,2R)-Naphthalene 1,2-oxide <=> 2-Naphthol
   note: spontaneous; natural substrates
   ids: KEGG R07012
- microsomal epoxide hydrolase (EC 3.3.2.9) [Homo sapiens EPHX1; Mus musculus Ephx1]: (1S,2R)-Naphthalene 1,2-oxide + H2O <=> 1,2-Dihydronaphthalene-1,2-diol
   note: natural substrates
   ids: KEGG R07014
- no enzyme assigned: Naphthalene-1,2-diol <=> 1,2-Naphthoquinone
   note: oxidoreduction; natural substrates
   ids: KEGG R07017
- glutathione transferase (EC 2.5.1.18) [Homo sapiens GSTT2, GSTA1, GSTA2, GSTA3, GSTA4, GSTA5, GSTK1, GSTM1, GSTM2, GSTM3, GSTM4, GSTM5; Mus musculus Gsta1, Gsta2, Gsta3, Gsta4, Gstk1, Gstm1, Gstm2, Gstm3, Gstm4, Gstm5, Gstm6, Gstm7; Saccharomyces cerevisiae S288C GRX1, GRX2, GTT1, GTT2, GTO1, ECM4, GTO3; Escherichia coli K-12 gstA, gstB, yfcF; Arabidopsis thaliana DHAR1, DHAR2, DHAR3, DHAR4, P42769, GSTF2, GSTF3, GSTF4, GSTF5, GSTF6, GSTF7, GSTF8]: 1-Nitronaphthalene-7,8-oxide + Glutathione <=> 1-Nitro-7-hydroxy-8-glutathionyl-7,8-dihydronaphthalene
   note: glutathione S-transferase; natural substrates
   ids: KEGG R07023
- glutathione transferase (EC 2.5.1.18) [Homo sapiens GSTT2, GSTA1, GSTA2, GSTA3, GSTA4, GSTA5, GSTK1, GSTM1, GSTM2, GSTM3, GSTM4, GSTM5; Mus musculus Gsta1, Gsta2, Gsta3, Gsta4, Gstk1, Gstm1, Gstm2, Gstm3, Gstm4, Gstm5, Gstm6, Gstm7; Saccharomyces cerevisiae S288C GRX1, GRX2, GTT1, GTT2, GTO1, ECM4, GTO3; Escherichia coli K-12 gstA, gstB, yfcF; Arabidopsis thaliana DHAR1, DHAR2, DHAR3, DHAR4, P42769, GSTF2, GSTF3, GSTF4, GSTF5, GSTF6, GSTF7, GSTF8]: 1-Nitronaphthalene-7,8-oxide + Glutathione <=> 1-Nitro-7-glutathionyl-8-hydroxy-7,8-dihydronaphthalene
   note: glutathione S-transferase; natural substrates
   ids: KEGG R07024
- glutathione transferase (EC 2.5.1.18) [Homo sapiens GSTT2, GSTA1, GSTA2, GSTA3, GSTA4, GSTA5, GSTK1, GSTM1, GSTM2, GSTM3, GSTM4, GSTM5; Mus musculus Gsta1, Gsta2, Gsta3, Gsta4, Gstk1, Gstm1, Gstm2, Gstm3, Gstm4, Gstm5, Gstm6, Gstm7; Saccharomyces cerevisiae S288C GRX1, GRX2, GTT1, GTT2, GTO1, ECM4, GTO3; Escherichia coli K-12 gstA, gstB, yfcF; Arabidopsis thaliana DHAR1, DHAR2, DHAR3, DHAR4, P42769, GSTF2, GSTF3, GSTF4, GSTF5, GSTF6, GSTF7, GSTF8]: 1-Nitronaphthalene-5,6-oxide + Glutathione <=> 1-Nitro-5-hydroxy-6-glutathionyl-5,6-dihydronaphthalene
   note: glutathione S-transferase; natural substrates
   ids: KEGG R07025
- glutathione transferase (EC 2.5.1.18) [Homo sapiens GSTT2, GSTA1, GSTA2, GSTA3, GSTA4, GSTA5, GSTK1, GSTM1, GSTM2, GSTM3, GSTM4, GSTM5; Mus musculus Gsta1, Gsta2, Gsta3, Gsta4, Gstk1, Gstm1, Gstm2, Gstm3, Gstm4, Gstm5, Gstm6, Gstm7; Saccharomyces cerevisiae S288C GRX1, GRX2, GTT1, GTT2, GTO1, ECM4, GTO3; Escherichia coli K-12 gstA, gstB, yfcF; Arabidopsis thaliana DHAR1, DHAR2, DHAR3, DHAR4, P42769, GSTF2, GSTF3, GSTF4, GSTF5, GSTF6, GSTF7, GSTF8]: 1-Nitronaphthalene-5,6-oxide + Glutathione <=> 1-Nitro-5-glutathionyl-6-hydroxy-5,6-dihydronaphthalene
   note: glutathione S-transferase; natural substrates
   ids: KEGG R07026
- microsomal epoxide hydrolase (EC 3.3.2.9) [Homo sapiens EPHX1; Mus musculus Ephx1]: 1-Nitronaphthalene-5,6-oxide + H2O <=> 1-Nitro-5,6-dihydroxy-dihydronaphthalene
   note: natural substrates
   ids: KEGG R07027
- glutathione transferase (EC 2.5.1.18) [Homo sapiens GSTT2, GSTA1, GSTA2, GSTA3, GSTA4, GSTA5, GSTK1, GSTM1, GSTM2, GSTM3, GSTM4, GSTM5; Mus musculus Gsta1, Gsta2, Gsta3, Gsta4, Gstk1, Gstm1, Gstm2, Gstm3, Gstm4, Gstm5, Gstm6, Gstm7; Saccharomyces cerevisiae S288C GRX1, GRX2, GTT1, GTT2, GTO1, ECM4, GTO3; Escherichia coli K-12 gstA, gstB, yfcF; Arabidopsis thaliana DHAR1, DHAR2, DHAR3, DHAR4, P42769, GSTF2, GSTF3, GSTF4, GSTF5, GSTF6, GSTF7, GSTF8]: Bromobenzene-3,4-oxide + Glutathione <=> 3,4-Dihydro-3-hydroxy-4-S-glutathionyl bromobenzene
   note: glutathione S-transferase; natural substrates
   ids: KEGG R07069
- microsomal epoxide hydrolase (EC 3.3.2.9) [Homo sapiens EPHX1; Mus musculus Ephx1]: Bromobenzene-3,4-oxide + H2O <=> Bromobenzene-3,4-dihydrodiol
   note: natural substrates
   ids: KEGG R07071
- no enzyme assigned: Bromobenzene-3,4-oxide <=> 4-Bromophenol
   note: non enzymatic; natural substrates
   ids: KEGG R07073
- glutathione transferase (EC 2.5.1.18) [Homo sapiens GSTT2, GSTA1, GSTA2, GSTA3, GSTA4, GSTA5, GSTK1, GSTM1, GSTM2, GSTM3, GSTM4, GSTM5; Mus musculus Gsta1, Gsta2, Gsta3, Gsta4, Gstk1, Gstm1, Gstm2, Gstm3, Gstm4, Gstm5, Gstm6, Gstm7; Saccharomyces cerevisiae S288C GRX1, GRX2, GTT1, GTT2, GTO1, ECM4, GTO3; Escherichia coli K-12 gstA, gstB, yfcF; Arabidopsis thaliana DHAR1, DHAR2, DHAR3, DHAR4, P42769, GSTF2, GSTF3, GSTF4, GSTF5, GSTF6, GSTF7, GSTF8]: Bromobenzene-2,3-oxide + Glutathione <=> 2,3-Dihydro-2-S-glutathionyl-3-hydroxy bromobenzene
   note: glutathione S-transferase; natural substrates
   ids: KEGG R07070
- microsomal epoxide hydrolase (EC 3.3.2.9) [Homo sapiens EPHX1; Mus musculus Ephx1]: Bromobenzene-2,3-oxide + H2O <=> Bromobenzene-2,3-dihydrodiol
   note: natural substrates
   ids: KEGG R07072
- no enzyme assigned: Bromobenzene-2,3-oxide <=> 2-Bromophenol
   note: natural substrates
   ids: KEGG R07074
- no enzyme assigned: 4-Bromophenol-2,3-epoxide <=> 4-Bromocatechol
   note: non enzymatic; natural substrates
   ids: KEGG R07076
- no enzyme assigned: Benzo[a]pyrene-9,10-oxide <=> 9-Hydroxybenzo[a]pyrene
   note: non enzymatic; natural substrates
   ids: KEGG R07086
- glutathione transferase (EC 2.5.1.18) [Homo sapiens GSTT2, GSTA1, GSTA2, GSTA3, GSTA4, GSTA5, GSTK1, GSTM1, GSTM2, GSTM3, GSTM4, GSTM5; Mus musculus Gsta1, Gsta2, Gsta3, Gsta4, Gstk1, Gstm1, Gstm2, Gstm3, Gstm4, Gstm5, Gstm6, Gstm7; Saccharomyces cerevisiae S288C GRX1, GRX2, GTT1, GTT2, GTO1, ECM4, GTO3; Escherichia coli K-12 gstA, gstB, yfcF; Arabidopsis thaliana DHAR1, DHAR2, DHAR3, DHAR4, P42769, GSTF2, GSTF3, GSTF4, GSTF5, GSTF6, GSTF7, GSTF8]: Benzo[a]pyrene-4,5-oxide + Glutathione <=> 4,5-Dihydro-4-hydroxy-5-S-glutathionyl-benzo[a]pyrene
   note: glutathione S-transferase; natural substrates
   ids: KEGG R07083
- glutathione transferase (EC 2.5.1.18) [Homo sapiens GSTT2, GSTA1, GSTA2, GSTA3, GSTA4, GSTA5, GSTK1, GSTM1, GSTM2, GSTM3, GSTM4, GSTM5; Mus musculus Gsta1, Gsta2, Gsta3, Gsta4, Gstk1, Gstm1, Gstm2, Gstm3, Gstm4, Gstm5, Gstm6, Gstm7; Saccharomyces cerevisiae S288C GRX1, GRX2, GTT1, GTT2, GTO1, ECM4, GTO3; Escherichia coli K-12 gstA, gstB, yfcF; Arabidopsis thaliana DHAR1, DHAR2, DHAR3, DHAR4, P42769, GSTF2, GSTF3, GSTF4, GSTF5, GSTF6, GSTF7, GSTF8]: 2,2-Dichloroacetaldehyde + Glutathione <=> S-(2,2-Dichloro-1-hydroxy)ethyl glutathione
   note: glutathione S-transferase; natural substrates
   ids: KEGG R07091
- no enzyme assigned: 2,2-Dichloroacetaldehyde + H2O <=> 2,2-Dichloro-1,1-ethanediol
   note: oxidoreduction; natural substrates
   ids: KEGG R07095
- glutathione transferase (EC 2.5.1.18) [Homo sapiens GSTT2, GSTA1, GSTA2, GSTA3, GSTA4, GSTA5, GSTK1, GSTM1, GSTM2, GSTM3, GSTM4, GSTM5; Mus musculus Gsta1, Gsta2, Gsta3, Gsta4, Gstk1, Gstm1, Gstm2, Gstm3, Gstm4, Gstm5, Gstm6, Gstm7; Saccharomyces cerevisiae S288C GRX1, GRX2, GTT1, GTT2, GTO1, ECM4, GTO3; Escherichia coli K-12 gstA, gstB, yfcF; Arabidopsis thaliana DHAR1, DHAR2, DHAR3, DHAR4, P42769, GSTF2, GSTF3, GSTF4, GSTF5, GSTF6, GSTF7, GSTF8]: 1,1-Dichloroethylene epoxide + Glutathione <=> 2-(S-Glutathionyl)acetyl chloride + Hydrochloric acid
   note: natural substrates
   ids: KEGG R07092
- glutathione transferase (EC 2.5.1.18) [Homo sapiens GSTT2, GSTA1, GSTA2, GSTA3, GSTA4, GSTA5, GSTK1, GSTM1, GSTM2, GSTM3, GSTM4, GSTM5; Mus musculus Gsta1, Gsta2, Gsta3, Gsta4, Gstk1, Gstm1, Gstm2, Gstm3, Gstm4, Gstm5, Gstm6, Gstm7; Saccharomyces cerevisiae S288C GRX1, GRX2, GTT1, GTT2, GTO1, ECM4, GTO3; Escherichia coli K-12 gstA, gstB, yfcF; Arabidopsis thaliana DHAR1, DHAR2, DHAR3, DHAR4, P42769, GSTF2, GSTF3, GSTF4, GSTF5, GSTF6, GSTF7, GSTF8]: Chloroacetyl chloride + Glutathione <=> S-(2-Chloroacetyl)glutathione + Hydrochloric acid
   note: natural substrates
   ids: KEGG R07093
- no enzyme assigned: Chloroacetyl chloride + H2O <=> Chloroacetic acid
   note: oxidoreduction; natural substrates
   ids: KEGG R07096
- no enzyme assigned: TCE epoxide <=> Dichloroacetyl chloride
   note: natural substrates
   ids: KEGG R07102
- no enzyme assigned: Chloral + H2O <=> Chloral hydrate
   note: hydration; natural substrates
   ids: KEGG R07101
- no enzyme assigned: Trichloroacetate <=> Dichloroacetate
   note: unclear reaction; natural substrates
   ids: KEGG R07123
- glutathione transferase (EC 2.5.1.18) [Homo sapiens GSTT2, GSTA1, GSTA2, GSTA3, GSTA4, GSTA5, GSTK1, GSTM1, GSTM2, GSTM3, GSTM4, GSTM5; Mus musculus Gsta1, Gsta2, Gsta3, Gsta4, Gstk1, Gstm1, Gstm2, Gstm3, Gstm4, Gstm5, Gstm6, Gstm7; Saccharomyces cerevisiae S288C GRX1, GRX2, GTT1, GTT2, GTO1, ECM4, GTO3; Escherichia coli K-12 gstA, gstB, yfcF; Arabidopsis thaliana DHAR1, DHAR2, DHAR3, DHAR4, P42769, GSTF2, GSTF3, GSTF4, GSTF5, GSTF6, GSTF7, GSTF8]: 2-Bromoacetaldehyde + Glutathione <=> S-(Formylmethyl)glutathione + Hydrobromic acid
   note: natural substrates
   ids: KEGG R07116
- no enzyme assigned: 1-Nitrosonaphthalene <=> N-Hydroxy-1-aminonaphthalene
   note: unclear reaction; natural substrates
   ids: KEGG R07029
- no enzyme assigned: Glutathione episulfonium ion + H2O <=> S-(2-Hydroxyethyl)glutathione
   note: hydration; natural substrates
   ids: KEGG R07117
- no enzyme assigned: Glutathione episulfonium ion <=> S-[2-(N7-Guanyl)ethyl]-N-acetyl-L-cysteine
   note: unclear reaction; natural substrates
   ids: KEGG R07119
- no enzyme assigned: (1R)-Hydroxy-(2R)-glutathionyl-1,2-dihydronaphthalene <=> (1R)-Hydroxy-(2R)-N-acetyl-L-cysteinyl-1,2-dihydronaphthalene
   note: multi-step reaction (see R03916+R04951+R04950)   incomplete reaction; natural substrates, multi-step reaction
   ids: KEGG R07005
- no enzyme assigned: 1-Naphthol <=> 1,4-Dihydroxynaphthalene
   note: unclear reaction; natural substrates
   ids: KEGG R07018
- no enzyme assigned: (1R)-Glutathionyl-(2R)-hydroxy-1,2-dihydronaphthalene <=> (1R)-N-Acetyl-L-cysteinyl-(2R)-hydroxy-1,2-dihydronaphthalene
   note: multi-step reaction (see R03916+R04951+R04950)   incomplete reaction; natural substrates, multi-step reaction
   ids: KEGG R07006
- no enzyme assigned: (1R)-Glutathionyl-(2R)-hydroxy-1,2-dihydronaphthalene <=> (1R,2R)-3-[(1,2-Dihydro-2-hydroxy-1-naphthalenyl)thio]-2-oxopropanoic acid
   note: unclear reaction; natural substrates
   ids: KEGG R07007
- no enzyme assigned: (1S)-Hydroxy-(2S)-glutathionyl-1,2-dihydronaphthalene <=> (1S)-Hydroxy-(2S)-N-acetyl-L-cysteinyl-1,2-dihydronaphthalene
   note: multi-step reaction (see R03916+R04951+R04950)   incomplete reaction; natural substrates, multi-step reaction
   ids: KEGG R07008
- no enzyme assigned: Bromobenzene-3,4-dihydrodiol <=> 4-Bromocatechol
   note: unclear reaction; natural substrates
   ids: KEGG R07078
- no enzyme assigned: 4-Bromocatechol <=> 4-Bromo-3,5-cyclohexadiene-1,2-dione
   note: unclear reaction; natural substrates
   ids: KEGG R07077
- glutathione transferase (EC 2.5.1.18) [Homo sapiens GSTT2, GSTA1, GSTA2, GSTA3, GSTA4, GSTA5, GSTK1, GSTM1, GSTM2, GSTM3, GSTM4, GSTM5; Mus musculus Gsta1, Gsta2, Gsta3, Gsta4, Gstk1, Gstm1, Gstm2, Gstm3, Gstm4, Gstm5, Gstm6, Gstm7; Saccharomyces cerevisiae S288C GRX1, GRX2, GTT1, GTT2, GTO1, ECM4, GTO3; Escherichia coli K-12 gstA, gstB, yfcF; Arabidopsis thaliana DHAR1, DHAR2, DHAR3, DHAR4, P42769, GSTF2, GSTF3, GSTF4, GSTF5, GSTF6, GSTF7, GSTF8]: 2-(S-Glutathionyl)acetyl chloride + Glutathione <=> 2-(S-Glutathionyl)acetyl glutathione + Hydrochloric acid
   note: natural substrates
   ids: KEGG R07094
- no enzyme assigned: 2-(S-Glutathionyl)acetyl chloride + H2O <=> 2-S-Glutathionyl acetate
   note: oxidoreduction; natural substrates
   ids: KEGG R07097
- no enzyme assigned: Dichloroacetyl chloride <=> Dichloroacetate
   note: unclear reaction; natural substrates
   ids: KEGG R07103
- aldehyde dehydrogenase [NAD(P)+] (EC 1.2.1.5) [Homo sapiens ALDH3A1, ALDH3B1; Mus musculus Aldh3a1, Aldh3b1; Saccharomyces cerevisiae S288C ALD4]; carbonyl reductase (NADPH) (EC 1.1.1.184) [Homo sapiens CBR1, CBR3, DHRS4; Mus musculus Cbr1, Cbr2, Cbr3, Dhrs4]: Chloral hydrate + NAD+ <=> Trichloroacetate + NADH + H+
   note: natural substrates
   ids: KEGG R07104; SABIO-RK 7607
- alcohol dehydrogenase (EC 1.1.1.1) [Homo sapiens ADH1A, ADH1B, ADH1C, ADH6, ADH7, ADH5; Mus musculus Adh1, Adh7, Adh5; Saccharomyces cerevisiae S288C ADH1, ADH2, ADH3, ADH4, ADH5, SFA1; Escherichia coli K-12 yiaY, adhE, adhP, eutG, frmA; Arabidopsis thaliana ADH1, At1g22430, At1g22440, At1g32780, At1g64710, At4g22110, At5g24760, At5g42250, ADH2]: Chloral hydrate + NADH + H+ <=> Trichloroethanol + NAD+ + H2O
   note: natural substrates
   ids: KEGG R07105
- no enzyme assigned: S-(Formylmethyl)glutathione <=> Thiodiacetic acid
   note: several steps reaction; natural substrates
   ids: KEGG R07114
- no enzyme assigned: S-(Formylmethyl)glutathione <=> Thiodiacetic acid sulfoxide
   note: several steps reaction; natural substrates
   ids: KEGG R07115
- no enzyme assigned: S-(Formylmethyl)glutathione <=> S-(2-Hydroxyethyl)glutathione
   note: unclear reaction; natural substrates
   ids: KEGG R07120
- no enzyme assigned: N-Hydroxy-1-aminonaphthalene <=> 1-Naphthylamine
   note: unclear reaction; natural substrates
   ids: KEGG R07030
- no enzyme assigned: S-(2-Hydroxyethyl)glutathione <=> S-(2-Hydroxyethyl)-N-acetyl-L-cysteine
   note: several steps reaction; natural substrates
   ids: KEGG R07118
- no enzyme assigned: 1,4-Dihydroxynaphthalene <=> 1,4-Naphthoquinone
   note: unclear reaction; natural substrates
   ids: KEGG R07019
- no enzyme assigned: 2-(S-Glutathionyl)acetyl glutathione + H2O <=> 2-S-Glutathionyl acetate + Glutathione
   note: hydration; natural substrates
   ids: KEGG R07124
Gene names in square brackets are Swiss-Prot proteins with that EC number.